Organisms with evidence: Arabidopsis thaliana col, Brassica juncea, Carthamus tinctorius, Glycine max, Linum usitatissimum, Oryza sativa, Sesamum indicum, Spinacia oleracea, Thunbergia alata
Source: MetaCyc

Reactions in order:
1. oleoyl-CoA + a glycerolipid <=> a [glycerolipid]-oleate + coenzyme A (EC 2.3.1.23)
   enzyme: lysophospholipid oleoyltransferase [Arabidopsis thaliana], encoded by LPLAT1 (At1g12640)
2. a [glycerolipid]-oleate + 2 reduced ferredoxin [iron-sulfur] cluster + oxygen + 2 H+ => a [glycerolipid]-linoleate + 2 oxidized ferredoxin [iron-sulfur] cluster + 2 H2O (EC 1.14.19.23)
   enzyme: oleoyl-lipid 12-desaturase [Spinacia oleracea], encoded by FAD6 (P48629); located in plastid membrane
   enzyme: oleoyl-lipid 12-desaturase [Arabidopsis thaliana], encoded by FAD6 (At4g30950)
3. a [glycerolipid]-oleate + 2 ferrocytochrome b5 + oxygen + 2 H+ => a [glycerolipid]-linoleate + 2 ferricytochrome b5 + 2 H2O (EC 1.14.19.22)
   enzyme: oleoyl-lipid 12-desaturase [Physaria fendleri], encoded by AH12 (O81094)
   enzyme: oleoyl-lipid 12-desaturase [Arabidopsis thaliana], encoded by FAD2 (At3g12120)
   enzyme: fatty acid desaturase [Mortierella alpina], encoded by fad12 (Q9Y8H5)
   follows step 1
4. a [glycerolipid]-linoleate + coenzyme A => linoleoyl-CoA + a glycerolipid (EC 2.3.1.23)
   enzyme: lysophospholipid linoleoyltransferase [Arabidopsis thaliana], encoded by LPLAT1 (At1g12640)
   follows step 2

Genes (5): LPLAT1, FAD6, AH12, FAD2, fad12

This is the pathway linoleate biosynthesis I (plants)

Identifier: PWY-5995
Pathway class: Linoleate Biosynthesis
Linked pathways: oleoyl-CoA -> oleate biosynthesis I (plants); a [glycerolipid]-linoleate -> alpha-linolenate biosynthesis I (plants and red algae)
Expected taxonomic range: Viridiplantae
References: PMID 11607123

Summary:
General Background

linoleate is a polyunsaturated fatty acid that is abundant in many vegetable oils, especially safflower and sunflower oils. It is an essential dietary requirement for all mammals, that lack the Δ12 desaturase that produces it. A few animals are able to synthesize linoleate, as described in linoleate biosynthesis II (animals).

Linoleate is an ω-6 fatty acid, referring to the position of the first double bond from the methyl end of the fatty acid.

In all plant tissues, the major glycerolipids are first synthesized using only palmitoyl (16:0) and oleoyl (18:1) acyl groups, the products of plastidic saturated fatty acid synthesis (see palmitate biosynthesis II (bacteria and plants), stearate biosynthesis II (bacteria and plants) and oleate biosynthesis I (plants)). Subsequent desaturation of the fatty acids to the highly unsaturated forms typical of the membranes of plant cells is carried while they are already attached to lipids.

About This Pathway

Most of the oleoyl-[acp] is released from the [acp]-moiety and exported from the plastid to the endoplasmic reticulum (ER), and is converted to oleoyl-CoA in the process by the plastidic long-chain acyl-CoA synthetase 9. The oleoyl-CoA is incorporated into lipids, forming phosphatidylglycerols, diglycerides, and phosphatidylcholines. Further desaturation of the oleoyl groups to linoleoyl groups in the ER occurrs while incorporated into lipids, and is catalyzed by EC 1.14.19.f, acyl-lipid ω-6 desaturase (cytochrome b5)|, encoded by the FAD2 gene.

A smaller portion of the oleoyl-[acp] molecules can be incorporated into phosphatidylglycerols and diglycerides within the chloroplast. In this case, the desaturation to a [glycerolipid]-linoleate occurs by a plastidic desaturase (EC 1.14.19.g, acyl-lipid (n+3)-(Z)-desaturase (ferredoxin)), which is encoded by the FAD6 gene. Envelope membranes isolated from chloroplasts of spinach (Spinacia oleracea) could desaturate oleoyl groups in monogalactosyl diacylglycerol to linoleoyl groups. The desaturation required NADPH in combination with ferredoxin, and was also observed with other biosynthetic intermediates such as phosphatidates [PMID 11607123].
